Clopidogrel hydrochloride
KEGG drug D10823

[Properties]
Formula: C16H16ClNO2S. HCl
Exact mass: 357.0357
Mol weight: 358.28

[Efficacy]
Anticoagulant, Platelet aggregation inhibitor, Purinergic receptor P2Y12 antagonist

[Targets]
P2RY12

[Pathways of the targets]
Platelet activation (hsa04611)

[Metabolism]
Enzyme: CYP2C19; CYP3A4, CYP1A2, CYP2B6

[Interactions]
CYP inhibition: CYP2C8

[Class]
Blood modifier agent
DG01950  Antithrombotic agent
DG01712  Antiplatelet agent
DG01808  Thienopyridine
DG01809  P2Y12 receptor antagonist
DG01808  Thienopyridine
Metabolizing enzyme substrate
DG01892  CYP1A2 substrate
DG02919  CYP2B6 substrate
DG01639  CYP2C19 substrate
DG01633  CYP3A/CYP3A4 substrate
DG02913  CYP3A4 substrate
Metabolizing enzyme inhibitor
DG01641  CYP2C8 inhibitor

[Classification]
Anatomical Therapeutic Chemical (ATC) classification > B BLOOD AND BLOOD FORMING ORGANS > B01 ANTITHROMBOTIC AGENTS > B01A ANTITHROMBOTIC AGENTS > B01AC Platelet aggregation inhibitors excl. heparin > B01AC04 Clopidogrel
Drug groups > Blood modifier agent > DG01950  Antithrombotic agent > DG01712  Antiplatelet agent > DG01808  Thienopyridine > DG00155  Clopidogrel
Drug groups > Blood modifier agent > DG01809  P2Y12 receptor antagonist > DG01808  Thienopyridine > DG00155  Clopidogrel
Drug groups > Metabolizing enzyme substrate > DG01892  CYP1A2 substrate > DG00155  Clopidogrel
Drug groups > Metabolizing enzyme substrate > DG02919  CYP2B6 substrate > DG00155  Clopidogrel
Drug groups > Metabolizing enzyme substrate > DG01639  CYP2C19 substrate > DG00155  Clopidogrel
Drug groups > Metabolizing enzyme substrate > DG01633  CYP3A/CYP3A4 substrate > DG02913  CYP3A4 substrate > DG00155  Clopidogrel
Drug groups > Metabolizing enzyme inhibitor > DG01641  CYP2C8 inhibitor > DG00155  Clopidogrel
Target-based classification of drugs > G Protein-coupled receptors > Rhodopsin family > Purine / pyrimidine > P2RY12
New drug approvals in Europe [br08329.html] > European public assessment reports (EPAR) authorised medicine
Drug metabolizing enzymes and transporters [br08309.html] > Drug metabolizing enzymes

[Comment]
Thienopyridine derivative
ATC code: B01AC04
Chemical structure group: DG00155
Product (DG00155): D00769<JP/US>

[Cross-references]
CAS: 120202-65-5
PubChem: 319902623
